The role of PCSK9 in lipoprotein metabolism
Non-antibody Approaches to Proprotein Convertase Subtilisin Kexin 9 Inhibition: siRNA, Antisense Oligonucleotides, Adnectins, Vaccination, and New Attempts at Small-Molecule Inhibitors Based on New Discoveries. Toshiyuki Nishikido, et al. Front Cardiovasc Med. 2018;5:199. PMC6361748, F1

The role of PCSK9 in lipoprotein metabolism. The expression of LDLR and PCSK9 are regulated by SREBP-2. The PCSK9 secreted from the endoplasmic reticulum to the Golgi apparatus, and then from trans-Golgi network into the medium. It can be sorted directly to lysosomes as a complex with the LDLR (intracellular pathway), or secreted into the plasma and then internalized with the LDLR into clathrin-coated endosomes for lysosomal degradation (Extracellular pathway). Both mechanisms result in the reduction of LDLR, and then LDL clearance from the circulation is reduced.; LDL-R, LDL receptor; SREBP-2, Sterol regulatory element-binding protein-2; HMG-CoA, 3-hydroxy-3methylglutaryl coenzyme A.

Candidate Homo sapiens genes, from OCR of the figure and alias matching: SREBF2, PCSK9, LDLR
